Foxg1 (MGI:MGI:1347464)
GO-CAM causal activity model. Organism: Mus musculus.

Annotated activities:
- Foxg1 acts causally upstream of or within cell morphogenesis involved in neuron differentiation (occurs in inner ear; results in morphogenesis of neuron) [PMID 16691564]
- Foxg1 acts causally upstream of or within pyramidal neuron migration to cerebral cortex [PMID 22726835]
- Foxg1 acts causally upstream of or within forebrain development (results in development of cerebral cortex ventricular layer) [PMID 7605629]
- Foxg1 acts causally upstream of or within cerebral cortex development [PMID 22726835]
- Foxg1 acts causally upstream of or within inner ear morphogenesis [PMID 16691564]
- Foxg1 acts causally upstream of or within regulation of neural precursor cell proliferation [PMID 22516202]
- Foxg1 acts causally upstream of or within regulation of gene expression [PMID 22726835]
- Foxg1 acts causally upstream of or within positive regulation of neuroblast proliferation [PMID 15893304]
- Foxg1 acts causally upstream of or within negative regulation of neuron differentiation (occurs in telencephalon ventricular layer) [PMID 12151532]
- Foxg1 acts causally upstream of or within neuron fate determination (results in determination of pyramidal neuron) [PMID 22726835]
- Foxg1 acts causally upstream of or within neurogenesis [PMID 18184563]
- Foxg1 acts causally upstream of or within regulation of mitotic cell cycle [PMID 12151532]
- Foxg1 acts causally upstream of or within dorsal/ventral pattern formation (occurs in telencephalon) [PMID 14566948]
- Foxg1 acts causally upstream of or within axon midline choice point recognition (occurs in neural retinal epithelium; occurs in retinal ganglion cell) [PMID 15240555]
- Foxg1 acts causally upstream of or within forebrain development (results in development of telencephalon ventricular layer) [PMID 12151532]
- Foxg1 acts causally upstream of or within negative regulation of neuron differentiation (occurs in cerebral cortex ventricular layer) [PMID 7605629]
- Foxg1 acts causally upstream of or within negative regulation of transcription by RNA polymerase II [PMID 16314515]
- Foxg1 acts causally upstream of or within forebrain development (results in development of cerebral cortex) [PMID 14704420]
- Foxg1 acts causally upstream of or within central nervous system neuron development [PMID 16680166]
- Foxg1 acts causally upstream of or within dorsal/ventral pattern formation (occurs in future prosencephalon) [PMID 15893304]
- Foxg1 acts causally upstream of or within axon midline choice point recognition (occurs in optic nerve; occurs in retinal ganglion cell) [PMID 15240555]
- Foxg1 acts causally upstream of or within forebrain development [PMID 14566948]
- Foxg1 acts causally upstream of or within negative regulation of neuron differentiation (occurs in cerebral cortex) [PMID 14704420]
- Foxg1 acts causally upstream of or within positive regulation of cell cycle [PMID 15893304]
- Foxg1 acts causally upstream of or within regulation of cell cycle [PMID 22726835]
- Foxg1 acts causally upstream of or within positive regulation of neuron differentiation [PMID 16314515]
- Foxg1 has protein binding; input Tle6 [PMID 16314515]
- Foxg1 has protein binding; input Tle1 [PMID 16314515]
Other statements:
- Foxg1 (located in nucleus) [PMID 16314515]